EC 2.5.1.46: deoxyhypusine synthase (BRENDA) (part 4 of 4)
Reaction: dehydrospermidine + [enzyme]-lysine = N-(4-aminobutylidene)-[enzyme]-lysine + propane-1,3-diamine

Subunits:
- structural modeling of DHS34, overview; Leishmania donovani [Chawla 2010]
- x * 41000, SDS-PAGE; Homo sapiens, Senecio vernalis [Joe 1995, Ober 2003]
- x * 41400, about, sequence calculation; Triticum aestivum [Woriedh 2011]
- x * 42100, about, sequence calculation; Distimake quinquefolius [Kaltenegger 2013]
- x * 42200, about, sequence calculation; Ipomoea neei, Ipomoea meyeri [Kaltenegger 2013]
- x * 42300, about, sequence calculation; Ipomoea hederifolia, Ipomoea alba [Kaltenegger 2013]
- x * 44000, recombinant His-tagged enzyme, SDS-PAGE; Arabidopsis thaliana [Belda-Palazon 2014]
- x * 48000, recombinant His-tagged DHSL20, SDS-PAGE; Leishmania donovani [Chawla 2010]
- dimer (2 * 66000); Leishmania donovani [Chawla 2010]
- dimer (2 * 66000, about, DHS34, sequence calculation, 2 * 73000, recombinant His-tagged DHS34, SDS-PAGE); Leishmania donovani [Chawla 2010]
- homotetramer (4 * 41000, recombinant enzyme, SDS-PAGE, 4 * 41260, about, sequence calculation); Theileria parva [Njuguna 2014]
- tetramer; Saccharomyces cerevisiae [Tao 1995]
- tetramer (4 * 35050, calculated from sequence, 4 * 35000, SDS-PAGE); Saccharolobus solfataricus [Bassani 2018]
- tetramer (4 * 40000, SDS-PAGE); Neurospora crassa [Tao 1995]
- tetramer (4 * 40800, MALDI mass spectrometry); Rattus norvegicus [Wolff 1995]
- tetramer (4 * 40800, about, sequence calculation); Cryptosporidium parvum [Mittal 2014]
- tetramer (4 * 41000, SDS-PAGE); Homo sapiens [Klier 1995]
- tetramer (4 * 42074, calculation from amino acid sequence); Nicotiana tabacum [Ober 1999a]
- tetramer (4 * 43000, SDS-PAGE); Saccharomyces cerevisiae [Kang 1995, Abid 1997a]
- tetramer (4 * 43000, recombinant enzyme, SDS-PAGE); Trichomonas vaginalis [Quintas-Granados 2016]
- tetramer (4* 42998, MALDI mass spectrometry); Saccharomyces cerevisiae [Kang 1995]
- tetramer (four identical subunits arranged in 222 symmetry); Homo sapiens [Liao 1998]

Molecular weight:
- 137000 Da (gel filtration); Leishmania donovani [Chawla 2010]
- 137000 Da (recombinant DHS34, gel filtration); Leishmania donovani [Chawla 2010]
- 144000 Da (gel filtration); Saccharolobus solfataricus [Bassani 2018]
- 144000-180000 Da (gel filtration, sedimentation equilibrium centrifugation); Rattus norvegicus [Wolff 1995]
- 150000 Da (gel filtration); Homo sapiens [Klier 1995]
- 165000-172000 Da (gel filtration sedimentation equilibrium centrifugation); Saccharomyces cerevisiae [Kang 1995, Abid 1997a]
- 170000 Da (recombinant enzyme, native PAGE); Trichomonas vaginalis [Quintas-Granados 2016]
- 180000 Da (gel filtration); Neurospora crassa [Tao 1995]
- 180000 Da (native PAGE); Cryptosporidium parvum [Mittal 2014]
- 180000-190000 Da (gel filtration); Rattus norvegicus [Wolff 1990]
- 190000 Da (gel filtration); Nicotiana tabacum [Ober 1999a]
- 40000 Da (4 * 40000, SDS-PAGE); Neurospora crassa [Tao 1995]
- 40800 Da; Cryptosporidium parvum [Mittal 2014]
- 40800 Da (4 * 40800, MALDI mass spectrometry); Rattus norvegicus [Wolff 1995]
- 41000 Da; Theileria parva [Njuguna 2014]
- 41000 Da (4 * 41000, SDS-PAGE); Homo sapiens [Klier 1995]
- 41000 Da (SDS-PAGE); Arabidopsis thaliana [Duguay 2007]
- 41000 Da (x * 41000, SDS-PAGE); Homo sapiens, Senecio vernalis [Joe 1995, Ober 2003]
- 41260 Da; Theileria parva [Njuguna 2014]
- 41400 Da (x * 41400, about, sequence calculation); Triticum aestivum [Woriedh 2011]
- 42000 Da (predicted from cDNA); Leishmania donovani [Chawla 2010]
- 42074 Da (4 * 42074, calculation from amino acid sequence); Nicotiana tabacum [Ober 1999a]
- 42100 Da; Distimake quinquefolius [Kaltenegger 2013]
- 42200 Da; Ipomoea neei, Ipomoea meyeri [Kaltenegger 2013]
- 42300 Da; Ipomoea hederifolia, Ipomoea alba [Kaltenegger 2013]
- 43000 Da (4 * 43000, SDS-PAGE); Saccharomyces cerevisiae [Kang 1995, Abid 1997a]
- 43000 Da (4 * 43000, recombinant enzyme, SDS-PAGE); Trichomonas vaginalis [Quintas-Granados 2016]
- 44000 Da (x * 44000, recombinant His-tagged enzyme, SDS-PAGE); Arabidopsis thaliana [Belda-Palazon 2014]
- 48000 Da (SDS-PAGE); Saccharomyces cerevisiae [Jao 2006]
- 48000 Da (x * 48000, recombinant His-tagged DHSL20, SDS-PAGE); Leishmania donovani [Chawla 2010]
- 66000 Da (predicted from cDNA); Leishmania donovani [Chawla 2010]
- 73000 Da (2 * 66000, about, DHS34, sequence calculation, 2 * 73000, recombinant His-tagged DHS34, SDS-PAGE); Leishmania donovani [Chawla 2010]

pH optimum:
- 7.5 (assay at); Trypanosoma brucei brucei [Nguyen 2013]
- 9; Homo sapiens [Klier 1995, Park 2017]
- 9 (assay at); Trichomonas vaginalis [Quintas-Granados 2016]
- 9-9.5 (optimum for spermidine-binding); Homo sapiens [Lee 2000]
- 9.2 (assay at); Leishmania donovani, Homo sapiens, Cryptosporidium parvum [Chawla 2010, Wolff 2011, Mittal 2014]
- 9.3 (glycine-NaOH buffer); Senecio vernalis [Ober 2003]
- 9.4 (assay at); Saccharolobus solfataricus [Bassani 2018]
- 9.5; Saccharomyces cerevisiae [Abid 1997a]
- 9.5 (assay at); Homo sapiens, Theileria parva [Hyvoenen 2012, Njuguna 2014]
- 9.5-9.6; Rattus norvegicus [Wolff 1995]
- 9.6 (assay at); Leishmania donovani [Chawla 2010]

pH range:
- 8.5-11 (pH 8.5: about 45% of maximal activity, pH 11.0: about 50% of maximal activity); Saccharomyces cerevisiae [Abid 1997a]
- 8.5-9.5; Homo sapiens [Park 2017]
- 8.8-9.9 (pH 8.8: about 35% of maximal activity, pH 9.9: about 60% of maximal activity); Senecio vernalis [Ober 2003]

Temperature optimum:
- 30 °C; Saccharomyces cerevisiae [Abid 1997a]
- 37 °C (assay at); Leishmania donovani, Homo sapiens, Trichomonas vaginalis, Theileria parva, Trypanosoma brucei brucei, Cryptosporidium parvum [Chawla 2010, Hyvoenen 2012, Wolff 2011, Quintas-Granados 2016, Njuguna 2014, Nguyen 2013, Mittal 2014]
- 65 °C (assay at); Saccharolobus solfataricus [Bassani 2018]

Temperature range:
- 20-37 °C (20°C: about 75% of maximal activity, 37°C: about 25% of maximal activity); Saccharomyces cerevisiae [Abid 1997a]

pI:
- 5.62 (sequence calculation); Theileria parva [Njuguna 2014]

Thermal stability:
- 4 °C (1 h, 35% loss of activity, NAD+ protects); Saccharomyces cerevisiae [Abid 1997a]
- 56 °C (melting temperature, wild-type); Trypanosoma brucei brucei [Afanador 2018]
- 65 °C (15 min, almost complete loss of activity, NAD+ protects); Saccharomyces cerevisiae [Abid 1997a]

Stability:
- freeze-thawing of the partially purified enzyme inactivates, no stabilization by glycerol; Neurospora crassa [Tao 1995]

Crystal structure:
- at 2.2 A a new form II crystal of the deoxyhypusine synthase:NAD holoenzyme is grown at low ionic strength and pH 8.0, near the optimal pH for enzymatic activity; Homo sapiens [Umland 2004]
- heterotetramer, to 3.5 A resolution. The activity is dependent on heterotetramer formation between paralogs DHSc and DHSp. The X-ray structure of DHS shows a single functional shared active site formed at the DHSc/DHSp heterodimer interface. Deficiencies in one subunit are complemented by the other; Trypanosoma brucei brucei [Afanador 2018]
- in complex with inhibitors 6-bromo-N-(1H-indol-4-yl)-1-benzothiophene-2-carboxamide and N''-guanyl-1,7-diaminoheptane. Presence of 6-bromo-N-(1H-indol-4-yl)-1-benzothiophene-2-carboxamide induces a dramatic conformational change in DHPS; Homo sapiens [Tanaka 2020]
- structures of the apoprotein, as well as ligand-bound states at 1.41 to 1.69 A resolution. Polyamines namely spermine and putrescine bind DHS in a similar manner as spermidine. Spermine may to some extent serve as an alternative DHS substrate. No conformational changes occur in the DHS structure upon spermidine binding. A conserved ball-and-chain motif is indispensable to assembling a functional DHS tetramer; Homo sapiens [Wator 2020]
- vapor diffusion in hanging drops, crystal structure of the enzyme-NAD complex at 2.2 A resolution; Homo sapiens [Liao 1998]

Cloning:
- DHS DNA and amino acid seuence determination and analysis, functional coexpression with human deoxyhypusine hydroxylase and human eukaryotic translation initiation factor 5A in Escherichia coli strain BL21(DE3)pLys that produces eIF5A(Hpu), overview; Homo sapiens [Park 2011]
- DHS gene, DNA and amino acid sequence determination and analysis; Triticum aestivum, Fusarium graminearum [Woriedh 2011]
- DHSL20 is a DHS-like gene from chromosome 20 and DHS34, a DHS gene from chromosome 34, DNA and amino acid sequence determination and analysis, sequence comparisons and phylogenetic analysis, expression of His-tagged DHSL20 and DHS34 in Escherichia coli; Leishmania donovani [Chawla 2010]
- expressed as a C-terminal his-tagged fusion protein; Phalaenopsis sp., Zea mays [Nurhayati 2009]
- expressed in Escherichia coli as a His-tagged fusion protein; Leishmania donovani [Chawla 2010]
- expression in Escherichia coli; Saccharomyces cerevisiae, Thermococcus kodakarensis, Homo sapiens [Prunetti 2016, Park 2017]
- expression in Escherichia coli, the deduced amino acid sequence shows a high degree of identity to that of yeast enzyme and to the known sequences of tryptic peptides from the rat and Neurospora enzymes; Homo sapiens [Joe 1995]
- gene DHPS, DHPS is a metastasis-associated gene within the specific amplification at chromosome 19p13.2p13.13 in HOC313-LM cells, quantitative RT-PCR expressionanalysis; Homo sapiens [Muramatsu 2016]
- gene DHS, DNA and amino acid sequence determination and analysis, sequence comparisons and phylogenetic analysis, recombinant expression of His-tagged enzyme in Escherichia coli strain BL21(DE3); Cryptosporidium parvum [Mittal 2014]
- gene DHS, located on chromosome 2, DNA and amino acid sequence determination and analysis, sequence comparisons, recombinant expression of soluble His-tagged enzyme in Escherichia coli strain Rosetta (DE3); Theileria parva [Njuguna 2014]
- gene dhs, recombinant expression of His-tagged enzyme in Escherichia coli strain BL21-CodonPlus (DE3), coexpression with His-tagged DOHH (deoxyhypusine hydroxylase) in Escherichia coli strain BL21-CodonPlus (DE3), quantitative real-time PCR expression analysis; Arabidopsis thaliana [Belda-Palazon 2014]
- gene dhs, single-copy gene, DNA and amino acid sequence determination and analysis, sequence comparisons and phylogenetic analysis, analysis of gene duplications in Convolvulaceae species; Convolvulus arvensis, Ipomoea neei, Ipomoea hederifolia, Ipomoea alba, Ipomoea meyeri, Distimake quinquefolius, Convolvulus tricolor [Kaltenegger 2013]
- gene DHS, targeted enzyme overexpression in Fusarium graminearum by single crossover event inserting the linearized vector pMW-DHS; Fusarium graminearum [Martinez-Rocha 2016]
- gene Tb10.70.4900, DNA and amino acid sequence determination and analysis, sequence comparisons, phylogenetic analysis, recombinant expression of N-terminally His6-tagged enzyme in Escherichia coli strain BL21 (DE3), coexpression with gene TB927.1.870 results in heterotetramer formation with a 3000fold increase in enzyme activity; Trypanosoma brucei brucei [Nguyen 2013]
- gene TB927.1.870, DNA and amino acid sequence determination and analysis, sequence comparisons, phylogenetic analysis, recombinant expression of N-terminally His6-tagged enzyme in Escherichia coli strain BL21 (DE3), coexpression with gene Tb10.70.4900 in Escherichia coli strain BL21 (DE3) results in heterotetramer formation with a 3000fold increase in enzyme activity; Trypanosoma brucei brucei [Nguyen 2013]
- gene TvDHS, DNA and amino acid sequence determination and analysis, genetic organization, sequence comparisons and phylogenetic tree, recombinant expression of His-tagged enzyme in Escherichia coli strain BL21(DE3), coexpression with recombinant TveIF-5A (rTveIF-5A) precursor protein and formation of a TvDHS-TveIF-5A complex; Trichomonas vaginalis [Quintas-Granados 2016]
- subcloning of bovine and human DHS gene, overexpression in Escherichia coli; Homo sapiens, Bos taurus [Huang 2004b]
- transgenic canola lines with suppressed DHS expression were obtained by introducing a transgene expressing antisense 3'-UTR canola deoxyhypusine synthase cDNA under the regulation of the constitutive cauliflower mosaic virus 35S (CaMV-35S) promoter; Brassica napus [Wang 2005]

Purification:
- recombinant enzyme; Homo sapiens, Senecio vernalis [Joe 1995, Ober 2003]
- recombinant His-tagged DHSL20 and DHS34 from Escherichia coli by metal affinity chromatography; Leishmania donovani [Chawla 2010]
- recombinant His-tagged enzyme from Escherichia coli strain BL21(DE3) by nickel affinity chromatography and desalting gel filtration; Trichomonas vaginalis [Quintas-Granados 2016]
- recombinant His-tagged enzyme from Escherichia coli strain BL21(DE3) to homogeneity by nickel affinity chromatography; Cryptosporidium parvum [Mittal 2014]
- recombinant His-tagged enzyme from Escherichia coli strain BL21-CodonPlus (DE3) by nickel affinity chromatography and ultrafiltration, followed by cleavage of the His-tag through protease 3C and elimination via affinity chromatography; Arabidopsis thaliana [Belda-Palazon 2014]
- recombinant His6-tagged enzyme from Escherichia coli strain BL21(DE3) by nickel affinity chromatography and gel filtration; Trypanosoma brucei brucei [Nguyen 2013]
- recombinant His6-tagged enzyme from Escherichia coli strain BL21(DE3) by nickel affinity cromatography and gel filtration; Trypanosoma brucei brucei [Nguyen 2013]
- recombinant soluble His-tagged enzyme from Escherichia coli strain Rosetta (DE3); Theileria parva [Njuguna 2014]
- using Ni-NTA chromatography; Leishmania donovani, Phalaenopsis sp., Zea mays [Chawla 2010, Nurhayati 2009]

Application:
- analysis (DHS activity can be determined by coupling the first phase reaction with the NADH-Glo assay in which the generation of luminescence is dependent on NADH derived from the DHS partial reaction. The non-radioactive DHS/NADH-Glo coupled assay is highly specific, sensitive and reproducible and can be configured for high throughput screening of small molecule libraries); Homo sapiens [Park 2017]
- drug development (Cryptosporidium parvum DHS is a traget for drug development, as GC7 effectively inhibits parasite infection and growth in cultured host cells); Cryptosporidium parvum [Mittal 2014]
- drug development (fungal DHS is a target for the development of inhibitors, for which CNI-1493 may serve as a lead substance); Fusarium graminearum [Woriedh 2011]
- medicine (elevated mRNA levels of the target enzymes deoxyhypusine synthase (DHPS) and ornithine decarboxylase (ODC) correlate with poor prognosis in a large cohort of neuroblastoma tumors. The DHPS inhibitor GC7 (N1-guanyl-1,7-diaminoheptane) and the ODC inhibitor alpha-difluoromethylornithine (DFMO) are target-specific and in combination induce synergistic effects in neuroblastomas at concentrations that are not individually cytotoxic. The drug combination induces caspase 3/7/9, but not caspase 8-mediated apoptosis, in neuroblastoma cells. Hypusinated eIF5A levels and intracellular spermidine levels correlate directly with drug treatments); Homo sapiens [Schultz 2018]
- medicine (in a transgenic mouse model of type 1 diabetes, in which human GAD65 is expressed in pancreatic beta-cells, and human MHC-II is expressed on antigen presenting cells, deoxyhypusine synthase inhibitor N''-guanyl-1,7-diaminoheptane, i.e. GC7, alters the pathophysiology by catalyzing the crucial hypusination and the rate-limiting step of elF5A activation. Inhibition of eIF5A resets the proinflammatory bias in the pancreatic microenvironment. There is reduction of Th1/Th17 response, an increase in Treg numbers, debase in IL17 and IL21 cytokines levels in serum, lowering of anti-GAD65 antibodies, and ablation of the ER stress that improves functionality of the beta-cells, but minimal effect on the cytotoxic CD8 T-cell mediated response); Mus musculus [Imam 2019]
- medicine (recurrent missense variant p.Asn173Ser is identified with likely gene disrupting variant (c.1014+1G>A, c.912_917delTTACAT [p.Tyr305_Ile306del]), or c.1A>G [p.Met1?] in unrelated individuals having similar neurodevelopmental features that include global developmental delay and seizures. Two of four affected females have short stature. The c.1014+1G>A variant causes aberrant splicing. Recombinant p.Asn173Ser or p.Tyr305_Ile306del protein show reduced (20%) or absent in vitro activity, respectively. The p.Tyr305_Ile306del and p.Asn173Ser variants result in reduced hypusination of eIF5A compared to wild-type DHPS enzyme); Homo sapiens [Ganapathi 2019]

Names used:
- CpDHS; Cryptosporidium parvum [Mittal 2014]
- deoxyhypusine synthase; Mus musculus, Saccharomyces cerevisiae, Leishmania donovani [Park 2010, Chawla 2010, Ober 2009]
- deoxyhypusinesynthase; Arabidopsis thaliana [Belda-Palazon 2014]
- DHPS; Mus musculus, Homo sapiens [Nishimura 2012, Muramatsu 2016, Ganapathi 2019]
- DHS; Homo sapiens, Brassica napus, Arabidopsis thaliana, Mus musculus, Saccharomyces cerevisiae, Leishmania donovani, Phalaenopsis sp., Zea mays, Trichomonas vaginalis, Theileria parva, Trypanosoma brucei brucei, Cryptosporidium parvum, Convolvulus arvensis, Ipomoea neei, Ipomoea hederifolia, Ipomoea alba, Ipomoea meyeri, Distimake quinquefolius, Convolvulus tricolor, Fusarium graminearum, Plasmodium falciparum [Umland 2004, Wang 2005, Duguay 2007, Park 2010, Chawla 2010, Nurhayati 2009, Park 2011, Hyvoenen 2012, Templin 2011, Ziegler 2012, Wolff 2011, Preukschas 2012, Hyvoenen 2015, Quintas-Granados 2016, Njuguna 2014, Belda-Palazon 2014, Nguyen 2013, Mittal 2014, Muramatsu 2016, Kaltenegger 2013, Khomutov 2015, Martinez-Rocha 2016, Park 2017, Aroonsri 2019]
- DHS1 (Crotalaria juncea contains 2 functional DHS: DHS1 and DHS2); Crotalaria juncea [Nurhayati 2005]
- DHS2 (Crotalaria juncea contains 2 functional DHS: DHS1 and DHS2); Crotalaria juncea [Nurhayati 2005]
- DHS20; Leishmania donovani [Chawla 2010]
- DHS34; Leishmania donovani [Chawla 2010]
- DHSc; Trypanosoma brucei brucei [Afanador 2018]
- DHSp; Trypanosoma brucei brucei [Afanador 2018]
- DHYS; Homo sapiens [Park 2017]
- Dys1; Saccharomyces cerevisiae [Galvao 2013]
- Dys1p; Saccharomyces cerevisiae [Jao 2006]
- HVO 2297; Haloferax volcanii [Prunetti 2016]
- PF3D7_1412600; Plasmodium falciparum [Aroonsri 2019]
- speY; Nostoc sp. PCC 7120 = FACHB-418 [Burnat 2018]
- TbDHSc; Trypanosoma brucei brucei [Nguyen 2013]
- TbDHSp; Trypanosoma brucei brucei [Nguyen 2013]

References:
[Wolff 1990] Wolff, E.C.; Park, M.H.; Folk, J.E. Cleavage of spermidine as the first step in deoxyhypusine synthesis. The role of NAD+ (1990), J. Biol. Chem., 265, 4793-4799.
[Ober 1999a] Ober, D.; Hartmann, T. Deoxyhypusine synthase from tobacco. cDNA isolation, characterization, and bacterial expression of an enzyme with extended substrate specificity (1999), J. Biol. Chem., 274, 32040-32047.
[Joe 1995] Joe, Y.A.; Wolff, E.C.; Park, M.H. Cloning and expression of human deoxyhypusine synthase cDNA: structure-function studies with the recombinant enzyme and mutant proteins (1995), J. Biol. Chem., 270, 22386-22392.
[Tao 1995] Tao, Y.; Chen, K.Y. Molecular cloning and functional expression of Neurospora deoxyhypusine synthase cDNA and identification of yeast deoxyhypusine synthase cDNA (1995), J. Biol. Chem., 270, 23984-23987.
[Lee 2000] Lee, C.H.; Park, M.H. Human deoxyhypusine synthase: interrelationship between binding of NAD and substrates (2000), Biochem. J., 352, 851-857.
[Liao 1998] Liao, D.I.; Wolff, E.C.; Park, M.H.; Davies, D.R. Crystal structure of the NAD complex of human deoxyhypusine synthase: an enzyme with a ball-and-chain mechanism for blocking the active site (1998), Structure, 6(1), 23-32.
[Kang 1995] Kang, K.R.; Wolff, E.C.; Park, M.H.; Folk, J.E.; Chung, S.I. Identification of YHR068w in Saccharomyces cerevisiae chromosome VIII as a gene for deoxyhypusine synthase. Expression and characterization of the enzyme (1995), J. Biol. Chem., 270, 18408-18412.
[Wolff 1995] Wolff, E.C.; Lee, Y.B.; Chung, S.I.; Folk, J.E.; Park, M.H. Deoxyhypusine synthase from rat testis: purification and characterization (1995), J. Biol. Chem., 270, 8660-8666.
[Abid 1997a] Abid, M.R.; Sasaki, K.; Titani, K.; Miyazaki, M. Biochemical and immunological characterization of deoxyhypusine synthase purified from the yeast Saccharomyces carlsbergensis (1997), J. Biochem., 121, 769-778.
[Klier 1995] Klier, H.; Csonga, R.; Steinkasserer, A.; Woehl, T.; Lottspeich, F.; Eder, J. Purification and characterization of human deoxyhypusine synthase from HeLa cells (1995), FEBS Lett., 364, 207-210.
[Ober 2003] Ober, D.; Harms, R.; Witte, L.; Hartmann, T. Molecular evolution by change of function. Alkaloid-specific homospermidine synthase retains all properties of deoxyhypusine synthase except binding the eIF5A precursor protein (2003), J. Biol. Chem., 278, 12805-12812.
[Umland 2004] Umland, T.C.; Wolff, E.C.; Park, M.H.; Davies, D.R. A new crystal structure of deoxyhypusine synthase reveals the configuration of the active enzyme and of an enzyme-NAD-inhibitor ternary complex (2004), J. Biol. Chem., 279, 28697-28705.
[Wang 2005] Wang, T.W.; Wu, W.; Zhang, C.G.; Nowack, L.M.; Liu, Z.; Thompson, J.E. Antisense suppression of deoxyhypusine synthase by vacuum-infiltration of Agrobacterium enhances growth and seed yield of canola (2005), Physiol. Plant., 124, 493-503.
[Nurhayati 2005] Nurhayati, N.; Ober, D. Recruitment of alkaloid-specific homospermidine synthase (HSS) from ubiquitous deoxyhypusine synthase: Does Crotalaria possess a functional HSS that still has DHS activity? (2005), Phytochemistry, 66, 1346-1357.
[Huang 2004b] Huang, J.K.; Tsai, S.; Huang, G.H.; Gowda, P.G.; Walzer, A.M.; Wen, L. Higher activity of recombinant bovine deoxyhypusine synthase vs. human deoxyhypusine synthase (2004), Protein Expr. Purif., 35, 32-38.
[Jao 2006] Jao, D.L.; Chen, K.Y. Tandem affinity purification revealed the hypusine-dependent binding of eukaryotic initiation factor 5A to the translating 80S ribosomal complex (2006), J. Cell. Biochem., 97, 583-598.
[Duguay 2007] Duguay, J.; Jamal, S.; Liu, Z.; Wang, T.W.; Thompson, J.E. Leaf-specific suppression of deoxyhypusine synthase in Arabidopsis thaliana enhances growth without negative pleiotropic effects (2007), J. Plant Physiol., 164, 408-420.
[Park 2010] Park, M.H.; Nishimura, K.; Zanelli, C.F.; Valentini, S.R. Functional significance of eIF5A and its hypusine modification in eukaryotes (2010), Amino Acids, 38, 491-500.
[Chawla 2010] Chawla, B.; Jhingran, A.; Singh, S.; Tyagi, N.; Park, M.H.; Srinivasan, N.; Roberts, S.C.; Madhubala, R. Identification and characterization of a novel deoxyhypusine synthase in Leishmania donovani (2010), J. Biol. Chem., 285, 453-463.
[Ober 2009] Ober, D.; Kaltenegger, E. Pyrrolizidine alkaloid biosynthesis, evolution of a pathway in plant secondary metabolism (2009), Phytochemistry, 70, 1687-1695.
[Nurhayati 2009] Nurhayati, N.; Gonde, D.; Ober, D. Evolution of pyrrolizidine alkaloids in Phalaenopsis orchids and other monocotyledons: identification of deoxyhypusine synthase, homospermidine synthase and related pseudogenes (2009), Phytochemistry, 70, 508-516.
[Park 2011] Park, J.; Dias, C.; Lee, S.; Valentini, S.; Sokabe, M.; Fraser, C.; Park, M. Production of active recombinant eIF5A: Reconstitution in E. coli of eukaryotic hypusine modification of eIF5A by its coexpression with modifying enzymes (2011), Protein Eng. Des. Sel., 24, 301-309.
[Hyvoenen 2012] Hyvoenen, M.T.; Keinaenen, T.A.; Khomutov, M.; Simonian, A.; Vepsaelaeinen, J.; Park, J.H.; Khomutov, A.R.; Alhonen, L.; Park, M.H. Effects of novel C-methylated spermidine analogs on cell growth via hypusination of eukaryotic translation initiation factor 5A (2012), Amino Acids, 42, 685-695.
[Nishimura 2012] Nishimura, K.; Lee, S.B.; Park, J.H.; Park, M.H. Essential role of eIF5A-1 and deoxyhypusine synthase in mouse embryonic development (2012), Amino Acids, 42, 703-710.
[Templin 2011] Templin, A.T.; Maier, B.; Nishiki, Y.; Tersey, S.A.; Mirmira, R.G. Deoxyhypusine synthase haploinsufficiency attenuates acute cytokine signaling (2011), Cell Cycle, 10, 1043-1049.
[Ziegler 2012] Ziegler, P.; Chahoud, T.; Wilhelm, T.; Paellman, N.; Braig, M.; Wiehle, V.; Ziegler, S.; Schroeder, M.; Meier, C.; Kolodzik, A.; Rarey, M.; Panse, J.; Hauber, J.; Balabanov, S.; Bruemmendorf, T.H. Evaluation of deoxyhypusine synthase inhibitors targeting BCR-ABL positive leukemias (2012), Invest. New Drugs, 30, 2274-2283.
[Wolff 2011] Wolff, E.C.; Lee, S.B.; Park, M.H. Assay of deoxyhypusine synthase activity (2011), Methods Mol. Biol., 720, 195-205.
[Woriedh 2011] Woriedh, M.; Hauber, I.; Martinez-Rocha, A.L.; Voigt, C.; Maier, F.J.; Schroeder, M.; Meier, C.; Hauber, J.; Schaefer, W. Preventing Fusarium head blight of wheat and cob rot of maize by inhibition of fungal deoxyhypusine synthase (2011), Mol. Plant Microbe Interact., 24, 619-627.
[Preukschas 2012] Preukschas, M.; Hagel, C.; Schulte, A.; Weber, K.; Lamszus, K.; Sievert, H.; Paellmann, N.; Bokemeyer, C.; Hauber, J.; Braig, M.; Balabanov, S. Expression of eukaryotic initiation factor 5A and hypusine forming enzymes in glioblastoma patient samples: implications for new targeted therapies (2012), PLoS ONE, 7, e43468.
[Hyvoenen 2015] Hyvoenen, M.T.; Khomutov, M.; Petit, M.; Weisell, J.; Kochetkov, S.N.; Alhonen, L.; Vepsaelaeinen, J.; Khomutov, A.R.; Keinaenen, T.A. Enantiomers of 3-methylspermidine selectively modulate deoxyhypusine synthesis and reveal important determinants for spermidine transport (2015), ACS Chem. Biol., 10, 1417-1424.
[Prunetti 2016] Prunetti, L.; Graf, M.; Blaby, I.K.; Peil, L.; Makkay, A.M.; Starosta, A.L.; Papke, R.T.; Oshima, T., Wilson, D.N.; de Crécy-Lagard, V. Deciphering the translation initiation factor 5A modification pathway in halophilic Archaea (2016), Archaea, 2016, 7316725.
[Quintas-Granados 2016] Quintas-Granados, L.I.; Carvajal Gamez, B.I.; Villalpando, J.L.; Ortega-Lopez, J.; Arroyo, R.; Azuara-Liceaga, E.; Alvarez-Sanchez, M.E. Bifunctional activity of deoxyhypusine synthase/hydroxylase from Trichomonas vaginalis (2016), Biochimie, 123, 37-51.
[Njuguna 2014] Njuguna, J.T.; von Koschitzky, I.; Gerhardt, H.; Laemmerhofer, M.; Choucry, A.; Pink, M.; Schmitz-Spahnke, S.; Bakheit, M.A.; Strube, C.; Kaiser, A. Target evaluation of deoxyhypusine synthase from Theileria parva the neglected animal parasite and its relationship to Plasmodium (2014), Bioorg. Med. Chem., 22, 4338-4346.
[Belda-Palazon 2014] Belda-Palazon, B.; Nohales, M.A.; Rambla, J.L.; Acena, J.L.; Delgado, O.; Fustero, S.; Martinez, M.C.; Granell, A.; Carbonell, J.; Ferrando, A. Biochemical quantitation of the eIF5A hypusination in Arabidopsis thaliana uncovers ABA-dependent regulation (2014), Front. Plant Sci., 5, 202.
[Nguyen 2013] Nguyen, S.; Jones, D.C.; Wyllie, S.; Fairlamb, A.H.; Phillips, M.A. Allosteric activation of trypanosomatid deoxyhypusine synthase by a catalytically dead paralog (2013), J. Biol. Chem., 288, 15256-15267.
[Mittal 2014] Mittal, N.; Morada, M.; Tripathi, P.; Gowri, V.S.; Mandal, S.; Quirch, A.; Park, M.H.; Yarlett, N.; Madhubala, R. Cryptosporidium parvum has an active hypusine biosynthesis pathway (2014), Mol. Biochem. Parasitol., 195, 14-22.
[Muramatsu 2016] Muramatsu, T.; Kozaki, K.I.; Imoto, S.; Yamaguchi, R.; Tsuda, H.; Kawano, T.; Fujiwara, N.; Morishita, M.; Miyano, S.; Inazawa, J. The hypusine cascade promotes cancer progression and metastasis through the regulation of RhoA in squamous cell carcinoma (2016), Oncogene, 35, 5304-5316.
[Kaltenegger 2013] Kaltenegger, E.; Eich, E.; Ober, D. Evolution of homospermidine synthase in the convolvulaceae: a story of gene duplication, gene loss, and periods of various selection pressures (2013), Plant Cell, 25, 1213-1227.
[Galvao 2013] Galvao, F.C.; Rossi, D.; Silveira, W.d.a..S.; Valentini, S.R.; Zanelli, C.F. The deoxyhypusine synthase mutant dys1-1 reveals the association of eIF5A and Asc1 with cell wall integrity (2013), PLoS ONE, 8, e60140.
[Khomutov 2015] Khomutov, M.; Keinanen, T.; Hyvonen, M.; Weisell, J.; Vepsalainen, J.; Alhonen, L.; Kochetkov, S.; Khomutov, A. Enantioselective synthesis of (R)- and (S)-3-methylspermidines (2015), Russ. J. Bioorg. Chem., 41, 548-553.
[Martinez-Rocha 2016] Martinez-Rocha, A.L.; Woriedh, M.; Chemnitz, J.; Willingmann, P.; Kroeger, C.; Hadeler, B.; Hauber, J.; Schaefer, W. Posttranslational hypusination of the eukaryotic translation initiation factor-5A regulates Fusarium graminearum virulence (2016), Sci. Rep., 6, 24698.
[Bassani 2018] Bassani, F.; Romagnoli, A.; Cacciamani, T.; Amici, A.; Benelli, D.; Londei, P.; Maertens, B.; Blaesi, U.; La Teana, A. Modification of translation factor aIF5A from Sulfolobus solfataricus (2018), Extremophiles, 22, 769-780 .
[Burnat 2018] Burnat, M.; Li, B.; Kim, S.; Michael, A.; Flores, E. Homospermidine biosynthesis in the cyanobacterium Anabaena requires a deoxyhypusine synthase homologue and is essential for normal diazotrophic growth (2018), Mol. Microbiol., 109, 763-780 .
[Ganapathi 2019] Ganapathi, M.; Padgett, L.R.; Yamada, K.; Devinsky, O.; Willaert, R.; Person, R.; Au, P.B.; Tagoe, J.; McDonald, M.; Karlowicz, D.; Wolf, B.; Lee, J.; Shen, Y.; Okur, V.; Deng, L.; LeDuc, C.A.; Wang, J.; Hanner, A.; Mirmira, R.G.; Park, M.H.; Mastracci, T.L.; Chung, W.K. Recessive rare variants in deoxyhypusine synthase, an enzyme involved in the synthesis of hypusine, are associated with a neurodevelopmental disorder (2019), Am. J. Hum. Genet., 104, 287-298 .
[Park 2017] Park, M.H.; Mandal, A.; Mandal, S.; Wolff, E.C. A new non-radioactive deoxyhypusine synthase assay adaptable to high throughput screening (2017), Amino Acids, 49, 1793-1804 .
[Schultz 2018] Schultz, C.R.; Geerts, D.; Mooney, M.; El-Khawaja, R.; Koster, J.; Bachmann, A.S. Synergistic drug combination GC7/DFMO suppresses hypusine/spermidine-dependent eIF5A activation and induces apoptotic cell death in neuroblastoma (2018), Biochem. J., 475, 531-545.
[Wator 2020] Wator, E.; Wilk, P.; Grudnik, P. Half way to hypusine-structural basis for substrate recognition by human deoxyhypusine synthase (2020), Biomolecules, 10, 522 .
[Tanaka 2020] Tanaka, Y.; Kurasawa, O.; Yokota, A.; Klein, M.G.; Ono, K.; Saito, B.; Matsumoto, S.; Okaniwa, M.; Ambrus-Aikelin, G.; Morishita, D.; Kitazawa, S.; Uchiyama, N.; Ogawa, K.; Kimura, H.; Imamura, S. Discovery of novel allosteric inhibitors of deoxyhypusine synthase (2020), J. Med. Chem., 63, 3215-3226 .
[Aroonsri 2019] Aroonsri, A.; Posayapisit, N.; Kongsee, J.; Siripan, O.; Vitsupakorn, D.; Utaida, S.; Uthaipibull, C.; Kamchonwongpaisan, S.; Shaw, P.J. Validation of Plasmodium falciparum deoxyhypusine synthase as an antimalarial target (2019), PeerJ, 7, e6713 .
[Imam 2019] Imam, S.; Prathibha, R.; Dar, P.; Almotah, K.; Al-Khudhair, A.; Hasan, S.A.; Salim, N.; Jilani, T.N.; Mirmira, R.G.; Jaume, J.C. eIF5A inhibition influences T cell dynamics in the pancreatic microenvironment of the humanized mouse model of type 1 diabetes (2019), Sci. Rep., 9, 1533 .
[Afanador 2018] Afanador, G.A.; Tomchick, D.R.; Phillips, M.A. Trypanosomatid deoxyhypusine synthase activity is dependent on shared active-site complementation between pseudoenzyme paralogs (2018), Structure, 26, 1499-1512 .